Microplastics
Canis lupus familiaris, Comparative Toxicogenomics Database, MeSH D000080545

Effects on cell and tissue processes:
- [Microplastics results in increased abundance of ABS resin] which affects spermatogenesis, in Testis, Spermatozoa (PMID 38745431)
- [Microplastics results in increased abundance of Polyvinyl Chloride] which affects spermatogenesis, in Testis, Spermatozoa (PMID 38745431)
